Compound: alpha-Linolenoyl-ACP
KEGG compound C16161
Also called: alpha-Linolenoyl-[acyl-carrier protein]; (9Z,12Z,15Z)-Octadecatrienoyl-ACP; (9Z,12Z,15Z)-Octadecatrienoyl-[acyl-carrier protein]

Properties:
- Formula: C18H29OSR

Pathways:
- Biosynthesis of unsaturated fatty acids (map01040)
- Fatty acid metabolism (map01212)

Classification:
- Lipids > FA  Fatty acyls > FA07 Fatty esters > FA0706 Fatty acyl ACPs

Cross-references:
- PubChem: 47205471
- ChEBI: 80358
